Type: protein
Organism: Homo sapiens

Curated causal relations that act on it:
- AMPK (complex: PRKAB2, PRKAG1, PRKAA2, PRKAA1, PRKAG3, PRKAG2, PRKAB1) down-regulates the activity of [this protein] by phosphorylation at Ser592 (KCNVKAKsNVDLRRS), Ser559 (VQRKVSGsRGSFCKA).
  Evidence (PMID 30279167; Homo sapiens, HEK-293 cell): Thus, AMPK directly phosphorylates the α subunit of KV1.5 at Ser592 and, to a lesser extent, at Ser559.
- PRKAA1 (5'-AMP-activated protein kinase catalytic subunit alpha-1) down-regulates the activity of [this protein] by phosphorylation at Ser559 (VQRKVSGsRGSFCKA), Ser592 (KCNVKAKsNVDLRRS).
  Evidence (PMID 30279167; Homo sapiens, HEK-293 cell): Thus, AMPK directly phosphorylates the α subunit of KV1.5 at Ser592 and, to a lesser extent, at Ser559
  Evidence (PMID 30279167; Homo sapiens, HEK-293 cell): Thus, AMPK directly phosphorylates the α subunit of KV1.5 at Ser592 and, to a lesser extent, at Ser560

Regulated entity: KCNA5
Identifier: P22460
Protein name: Potassium voltage-gated channel subfamily A member 5